Pathway: tetrahydrofolate interconversion
Organism: Desulfatibacillum aliphaticivorans

Class: One-carbon metabolism

Member: Formate--tetrahydrofolate ligase, gene fhs (Dalk_3639), UniProt B8FGU7, EC 6.3.4.3
  (6S)-5,6,7,8-tetrahydrofolate + formate + ATP = (6R)-10-formyltetrahydrofolate + ADP + phosphate [RHEA:20221]
  Evidence for the pathway: by sequence model
Member: Bifunctional protein FolD, gene folD (Dalk_3403), UniProt B8FLE5, EC 1.5.1.5, 3.5.4.9
  (6R)-5,10-methylene-5,6,7,8-tetrahydrofolate + NADP(+) = (6R)-5,10-methenyltetrahydrofolate + NADPH [RHEA:22812]
  (6R)-5,10-methenyltetrahydrofolate + H2O = (6R)-10-formyltetrahydrofolate + H(+) [RHEA:23700]
  Function: Catalyzes the oxidation of 5,10-methylenetetrahydrofolate to 5,10-methenyltetrahydrofolate and then the hydrolysis of 5,10-methenyltetrahydrofolate to 10-formyltetrahydrofolate.
  Evidence for the pathway: by sequence model
Member: Serine hydroxymethyltransferase, gene glyA (Dalk_3310), UniProt B8FJ72, EC 2.1.2.1
  (6R)-5,10-methylene-5,6,7,8-tetrahydrofolate + glycine + H2O = (6S)-5,6,7,8-tetrahydrofolate + L-serine [RHEA:15481]
  Cofactors: pyridoxal 5'-phosphate
  Location: Cytoplasm
  Evidence for the pathway: by sequence model
